probable oxidoreductase (PA0364)

Organism: Pseudomonas aeruginosa PAO1
Location: Unknown
General function: oxidation-reduction process
Specific function: oxidoreductase activity, acting on CH-OH group of donors, flavin adenine dinucleotide binding